MNXR163881: 7-deoxycylindrospermopsin,2-oxoglutarate:oxygen oxidoreductase (7-hydroxylating)

Reaction: 2-oxoglutarate (MNXM1368744) + deoxycylindrospermopsin (MNXM507660) + O2 (MNXM735438) = cylindrospermopsin (MNXM1371795) + CO2 (MNXM13) + succinate (MNXM25)
Mass and charge balanced.
Compounds:
- 2-oxoglutarate (MNXM1368744; chebi:16810), C5H4O5, charge -2, SMILES O=C([O-])CCC(=O)C(=O)[O-]
- deoxycylindrospermopsin (MNXM507660; chebi:88050), C15H21N5O6S, charge 0, SMILES C[C@H]1[C@@H](OS(=O)(=O)O)C[C@@H]2C[C@H](CC3=CC(=O)NC(=O)N3)NC3=NC[C@H]1N32
- O2 (MNXM735438; chebi:15379), O2, charge 0, SMILES O=O
- cylindrospermopsin (MNXM1371795; chebi:88044), C15H21N5O7S, charge 0, SMILES C[C@H]1[C@@H](OS(=O)(=O)[O-])C[C@@H]2C[C@H]([C@@H](O)C3=CC(=O)NC(=O)N3)NC3=[NH+]C[C@H]1N32
- CO2 (MNXM13; chebi:16526), CO2, charge 0, SMILES O=C=O
- succinate (MNXM25; chebi:30031), C4H4O4, charge -2, SMILES O=C([O-])CCC(=O)[O-]
EC numbers: 1.14.11.70 (7-deoxycylindrospermopsin hydroxylase)

The same reaction in each source database:
- KEGG R12509 (7-deoxycylindrospermopsin,2-oxoglutarate:oxygen oxidoreductase (7-hydroxylating)): 7-Deoxycylindrospermopsin + 2-Oxoglutarate + Oxygen <=> Cylindrospermopsin + Succinate + CO2
